Type: peptide

Targets:
1. PTH2 receptor [Pth2r] (antagonist; pIC50 6.5; rat; PMID 11602681)
2. PTH2 receptor [PTH2R] (antagonist; pIC50 8.2; human; PMID 11602681)

Ligand: TIP39-(7-39) (mouse)